MNXR154189: Acetyl-CoA/AMP antiporter: cytosol to peroxisome

Reaction: acetyl-CoA [side 1] + AMP [side 2] = acetyl-CoA [side 2] + AMP [side 1]
Mass and charge balanced. Transport between compartments.

The same reaction in each source database:
- BiGG ACCOAt_x (Acetyl-CoA/AMP antiporter: cytosol to peroxisome): AMP C10H12N5O7P [cytosol] + Acetyl-CoA [peroxisome] = Acetyl-CoA [cytosol] + AMP C10H12N5O7P [peroxisome]
- Rhea 73447: acetyl-CoA(in) + AMP(out) = acetyl-CoA(out) + AMP(in)
